Subunit: DBF4
Organism: Homo sapiens

Complexes listed under this subunit:
1. CDC7-DBF7 complex: CDC7 x2, DBF4 x2 [CORUM, Compleat, ComplexPortal, PDB, hu.MAP3; PMID 10523313, 16899510, 38865090, 23064647, 14755292, 32521228; PDB:4F9B, PDB:4F99, PDB:6YA8, PDB:4f99, PDB:6ya8, PDB:4F9C, PDB:4f9b, PDB:6ya6]